MNXR105494: Fatty acid transport (24:0) (Cytosol to peroxisome; ATP dependent)

Reaction: H(+) (MNXM1) [side 1] + tetracosanoate (MNXM3297) [side 2] + ADP (MNXM40333) [side 1] + phosphate (MNXM9) [side 1] = tetracosanoate (MNXM3297) [side 1] + ATP (MNXM3) [side 1] + H2O (WATER) [side 1]
Mass and charge balanced. Transport between compartments.
Compounds:
- H(+) (MNXM1; mnx:PROTON), H, charge 1, SMILES [H+]
- tetracosanoate (MNXM3297; chebi:31014), C24H47O2, charge -1, SMILES CCCCCCCCCCCCCCCCCCCCCCCC(=O)[O-]
- ADP (MNXM40333; chebi:456216), C10H12N5O10P2, charge -3, SMILES NC1=NC=NC2=C1N=CN2[C@@H]1O[C@H](COP(=O)([O-])OP(=O)([O-])[O-])[C@@H](O)[C@H]1O
- phosphate (MNXM9; chebi:43474), HO4P, charge -2, SMILES [H]OP(=O)([O-])[O-]
- ATP (MNXM3; chebi:30616), C10H12N5O13P3, charge -4, SMILES NC1=NC=NC2=C1N=CN2[C@@H]1O[C@H](COP(=O)([O-])OP(=O)([O-])OP(=O)([O-])[O-])[C@@H](O)[C@H]1O
- H2O (WATER; mnx:WATER), H2O, charge 0, SMILES [H]O[H]
EC numbers: 3.A.1.211.1

The same reaction in each source database:
- BiGG FAC240_tx (Fatty acid transport (24:0) (Cytosol to peroxisome; ATP dependent)): ADP C10H12N5O10P2 [cytosol] + H+ [cytosol] + Phosphate [cytosol] + Lignoceric acid [peroxisome] = ATP C10H12N5O13P3 [cytosol] + H2O H2O [cytosol] + Lignoceric acid [cytosol]
- BiGG r1522 (ATP-binding Cassette (ABC)): ADP C10H12N5O10P2 [cytosol] + H+ [cytosol] + Phosphate [cytosol] + Lignoceric acid [extracellular] = ATP C10H12N5O13P3 [cytosol] + H2O H2O [cytosol] + Lignoceric acid [cytosol]
- VMH r1522: Water [cytosol] + ATP [cytosol] + lignocerate [cytosol] => h [cytosol] + ADP [cytosol] + hydrogenphosphate [cytosol] + lignocerate [extracellular]
